MNXR115187: 2'-phosphotransferase

Reaction: a spliced tRNA + nicotinamide + ADP-alpha-D-ribose 1'',2''-cyclic phosphate = a 2'-phospho-[ligated tRNA] + NAD(+)
Mass and charge balanced.
Compounds:
- a spliced tRNA (MNXM148848; metacycM:Spliced-tRNA-precursor), C10H14O16P3*4, charge -3, SMILES [*]OP(=O)([O-])OC[C@H]1O[C@@H]([*])[C@H](O)[C@@H]1OP(=O)([O-])OC[C@H]1O[C@@H]([*])[C@H](O)[C@@H]1OP(=O)([O-])O[*]
- nicotinamide (MNXM216; chebi:17154), C6H6N2O, charge 0, SMILES NC(=O)C1=CC=CN=C1
- ADP-alpha-D-ribose 1'',2''-cyclic phosphate (MNXM6154; chebi:76596), C15H19N5O16P3, charge -3, SMILES NC1=NC=NC2=C1N=CN2[C@@H]1O[C@H](COP(=O)([O-])OP(=O)([O-])OC[C@H]2O[C@@H]3OP(=O)([O-])O[C@@H]3[C@@H]2O)[C@@H](O)[C@H]1O
- a 2'-phospho-[ligated tRNA] (MNXM730777; metacycM:2-phospho-ligated-tRNA), C10H13O19P4*4, charge -5, SMILES [*]OP(=O)([O-])OC[C@H]1O[C@@H]([*])[C@H](OP(=O)([O-])[O-])[C@@H]1OP(=O)([O-])OC[C@H]1O[C@@H]([*])[C@H](O)[C@@H]1OP(=O)([O-])O[*]
- NAD(+) (MNXM8; chebi:57540), C21H26N7O14P2, charge -1, SMILES NC(=O)C1=CC=C[N+]([C@@H]2O[C@H](COP(=O)([O-])OP(=O)([O-])OC[C@H]3O[C@@H](N4C=NC5=C4N=CN=C5N)[C@H](O)[C@@H]3O)[C@@H](O)[C@H]2O)=C1
EC numbers: 2.7.1.160 (2'-phosphotransferase)

The same reaction in each source database:
- MetaCyc 2.7.1.160-RXN: a 2'-phospho-[ligated tRNA] + NAD+ => a spliced tRNA + ADP ribose 1'',2''-cyclic phosphate + nicotinamide
